# lysine 6-dehydrogenase
EC 1.4.1.18
Class: Oxidoreductases > Acting on the CH-NH2 group of donors > With NAD+ or NADP+ as acceptor
Systematic name: L-lysine:NAD+ 6-oxidoreductase (deaminating)
Also called: L-lysine epsilon-dehydrogenase; L-lysine 6-dehydrogenase; LysDH

[Reaction]
  L-lysine + NAD+ = (S)-2,3,4,5-tetrahydropyridine-2-carboxylate + NADH + H+ + NH3 (overall reaction)
  (1a) L-lysine + NAD+ + H2O = (S)-2-amino-6-oxohexanoate + NADH + H+ + NH3
  (1b) (S)-2-amino-6-oxohexanoate = (S)-2,3,4,5-tetrahydropyridine-2-carboxylate + H2O (spontaneous)

[Reactions in KEGG]
  (S)-2,3,4,5-Tetrahydropyridine-2-carboxylate + H2O <=> L-2-Aminoadipate 6-semialdehyde (R02317)
  L-Lysine + NAD+ <=> (S)-2,3,4,5-Tetrahydropyridine-2-carboxylate + NADH + H+ + Ammonia (R10054)
  L-Lysine + NAD+ + H2O <=> L-2-Aminoadipate 6-semialdehyde + NADH + Ammonia + H+ (R00446)

[Substrates]
  L-lysine; NAD+; H2O; (S)-2-amino-6-oxohexanoate

[Products]
  (S)-2,3,4,5-tetrahydropyridine-2-carboxylate; NADH; H+; NH3; (S)-2-amino-6-oxohexanoate; H2O

[Pathways]
  Tropane, piperidine and pyridine alkaloid biosynthesis (map00960)
  Metabolic pathways (map01100)
  Biosynthesis of secondary metabolites (map01110)

[Comment]
  The enzyme is highly specific for L-lysine as substrate, although S-(2-aminoethyl)-L-cysteine can act as a substrate, but more slowly. While the enzyme from Agrobacterium tumefaciens can use only NAD+, that from the thermophilic bacterium Geobacillus stearothermophilus can also use NADP+, but more slowly [1,4].

[Orthologs]
  lysine 6-dehydrogenase (lysDH, K19064)

[History]
  EC 1.4.1.18 created 1989, modified 2006, modified 2011

[References]
  Misono H and Nagasaki S. Occurrence of L-lysine epsilon-dehydrogenase in Agrobacterium tumefaciens. J Bacteriol 150:398-401 (1982) PMID:6801024
  Misono H et al. Purification and properties of L-lysine epsilon-dehydrogenase from Agrobacterium tumefaciens. Agric Biol Chem 49:2253-2255 (1985)
  Misono H et al. Properties of L-lysine epsilon-dehydrogenase from Agrobacterium tumefaciens. J Biochem (Tokyo) 105:1002-8 (1989) PMID:2768207
  Heydari M et al. Highly stable L-lysine 6-dehydrogenase from the thermophile Geobacillus stearothermophilus isolated from a Japanese hot spring: characterization, gene cloning and sequencing, and expression. Appl Environ Microbiol 70:937-42 (2004) PMID:14766574
